Regulon: PsrA regulon
Organism: Shewanella sp ANA-3
Source: RegPrecise 3
Regulator type: Transcription factor
Regulation mode: repressor
Size: 25 genes in 16 operons
Method: comparative genomics reconstruction; positions are relative to the first gene's start codon
Biological process: Fatty acid degradation
Effector: Oleate
Regulator family: TetR
Regulator locus tag: Shewana3_2155
Regulog: PsrA - Shewanellaceae

Regulated operons:
Operon etfD
  Site: AATAAAACGCCCGTTTACAA at -74 (score 5.4)
  etfD (Shewana3_0273): electron-transferring-flavoprotein dehydrogenase
Operon SO2935
  Sites: TTTCATTCATTTGTTTGAAA at -86 (score 4.5); TTTGAAACATGCGTTTAGCA at -73 (score 4.5)
  SO2935 (Shewana3_1528): oxidoreductase, short-chain dehydrogenase/reductase family
Operon etfB-etfA
  Site: ATGCAAACAGGCGTTTGAGT at -121 (score 5.2)
  etfB (Shewana3_1405): electron transfer flavoprotein, beta subunit
  etfA (Shewana3_1406): electron transfer flavoprotein, alpha subunit
Operon sdhC-sdhD-sdhA-sdhB
  Site: ATTTAAATAAGCGTTTAAAT at -331 (score 5.7)
  sdhC (Shewana3_1706): succinate dehydrogenase, cytochrome b556 subunit
  sdhD (Shewana3_1707): succinate dehydrogenase subunit D
  sdhA (Shewana3_1708): succinate dehydrogenase, flavoprotein subunit
  sdhB (Shewana3_1709): succinate dehydrogenase, iron-sulfur protein
Operon echH
  Site: AATTAAACATCTGTTTGAAT at -80 (score 6.1)
  echH (Shewana3_0721): enoyl-CoA hydratase/isomerase family protein
Operon acdH
  Site: ATTAAAACAACTGTTTAAAT at -41 (score 6.2)
  acdH (Shewana3_1984): acyl-CoA dehydrogenase family protein
Operon SO0881-SO0882
  Site: ATTAAAACGTGTGTTTAATT at -78 (score 5.9)
  SO0881 (Shewana3_3397): conserved hypothetical protein
  SO0882 (Shewana3_3396): oxidoreductase, GMC family
Operon fadD2
  Site: ATCTAAACACTCGTTTGATT at -62 (score 5.6)
  fadD2 (Shewana3_3231): long-chain-fatty-acid--CoA ligase
Operon aceB-aceA
  Site: AATTAAACGATTGTTTAAAT at -507 (score 6)
  aceB (Shewana3_2943): malate synthase A
  aceA (Shewana3_2942): isocitrate lyase
Operon fadE2
  Site: ATTTAAACAATTGTTTGAAA at -156 (score 5.9)
  fadE2 (Shewana3_2323): oxidoreductase, acyl-CoA dehydrogenase family
Operon fadH
  Sites: TTTAAATCACTTGTTTAAAA at -31 (score 5); TTTAAAAAGGATGTTTGAAT at -18 (score 5.4)
  fadH (Shewana3_1965): NADP-dependent 2,4-dienoyl-CoA reductase
Operon psrA-fadE1
  Site: ATTTAAACGAGTGTTTTAAA at -38 (score 5.9)
  psrA (Shewana3_2155): fatty acid degradation transcriptional regulator, TetR family
  fadE1 (Shewana3_2154): oxidoreductase, acyl-CoA dehydrogenase family
Operon fadI-fadJ
  Site: AAACAAACAGGTGTTTAAAA at -167 (score 5.4)
  fadI (Shewana3_1460): fatty oxidation complex, beta subunit
  fadJ (Shewana3_1461): fatty oxidation complex, alpha subunit
Operon fadD1
  Site: ATTAAAACGCCCGTATGATT at -136 (score 5.5)
  fadD1 (Shewana3_2386): long-chain-fatty-acid--CoA ligase
Operon fadB-fadA
  Site: AATTAAACAGTCGTTTAAAT at -162 (score 6.1)
  fadB (Shewana3_0024): fatty oxidation complex, alpha subunit
  fadA (Shewana3_0023): fatty oxidation complex, beta subunit
Operon gltA
  Site: ATTTAAACGCTTATTTAAAT at -105 (score 5.7)
  gltA (Shewana3_1705): citrate synthase
